Organism: Homo sapiens
Category: Metabolic

## Summary
Metabolites of Template6MB2 are predicted with biotransformer.

## Proteins
Cytochrome P450 3A4 (CYP3A4, P08684)

## Compounds and other labels in the diagram
Iopromide; Liver; Midodrine

## References
PMID 35536252

Pathway: Iopromide Predicted Metabolism Pathway (PW176564)